# Platelet-activating factor acetylhydrolase IB complex, alpha2-alpha2 variant
Organism: Homo sapiens
Complex Portal accession: CPX-10328
Also called: PAF-AH(I) complex; 1-alkyl-2-acetylglycerophosphocholine esterase complex
Assembly: Heterotetramer

Catalyzes the hydrolysis of an acetyl ester at the sn-2 position of platelet-activating factor (PAF; 1-O-alkyl-2-acetyl-sn-glycero-3-phosphocholine)) and its analogs and modulates the action of PAF. The exact substrate specificity of the enzyme is determined by the dimeric alpha subunits and is further modulated by the non-catalytic beta homodimer.

Properties: Each PAFAH1B1 homodimer binds symmetrically to both subunits of the catalytic dimer via the highly conserved top faces of the PAFAH1B1 beta propellers.

Gene Ontology: cytoplasm (GO:0005737); 1-alkyl-2-acetylglycerophosphocholine esterase complex (GO:0008247); 1-alkyl-2-acetylglycerophosphocholine esterase activity (GO:0003847); platelet activating factor catabolic process (GO:0062234)

Components:
- PAFAH1B1 (Platelet-activating factor acetylhydrolase IB subunit beta, UniProt P43034), 2 copies
- PAFAH1B2 (Platelet-activating factor acetylhydrolase IB subunit alpha2, UniProt P68402), 2 copies

Disease: Lissencephaly due to LIS1 mutation is a cerebral malformation with epilepsy characterized predominantly by posterior isolated lissencephaly with developmental delay, intellectual disability and epilepsy that usually evolves from West syndrome to Lennox-Gastaut syndrome. Additional features include muscular hypotonia, acquired microcephaly, failure to thrive and poor control of airways leading to aspiration pneumonia [MONDO:0011830].; Subcortical band heterotopia, a developmental brain abnormality characterized by atypical migration of neurons during cortical development [MONDO:0020491].; Miller-Dieker lissencephaly syndrome, a rare syndrome caused by deletion of genetic material in the short arm of chromosome 17. It is characterized by an abnormally smooth brain with fewer folds and grooves. It results in intellectual disability, developmental delay, seizures, spasticity, hypotonia, and feeding difficulties. Affected individuals have distinctive facial features that include a prominent forehead, midface hypoplasia, small, upturned nose, low-set ears, small jaw, and thick upper lip [MONDO:0009532]
EC: 3.1.1.47
Rhea reactions: RHEA:40479, RHEA:17777, RHEA:41704
Reactome: R-HSA-8848137
hu.MAP: huMAP3_01909.1, huMAP3_02284.1
Evidence: biological system reconstruction evidence by experimental evidence from mixed species used in manual assertion (ECO:0005543); wwpdb:1VYH
References: PMID 10542206, PMID 36724953, PMID 15572112